Light-driven signalling to the circadian clock via ROS, the MAPK cascade and the D-box enhancer in vertebrate cells
Evolution shapes the responsiveness of the D-box enhancer element to light and reactive oxygen species in vertebrates. Cristina Pagano, et al. Sci Rep. 2018;8:13180. PMC6123470, F9

Light-driven signalling to the circadian clock via ROS, the MAPK cascade and the D-box enhancer in vertebrate cells. Schematic representation of how exposure to blue light differentially influences MAPK signalling and D-box enhancer-driven gene expression. In all three cell lines studied, blue light exposure triggers an increase in intracellular ROS levels. In PAC-2 cells (central panel), this results in two peaks of activation of p38 and JNK, one rapid (5–15 mins) and a second delayed increase (6–7 hours). In contrast, levels of P-ERK remain relatively unchanged during light exposure. This combined signalling results in the activation of D-box-driven gene expression, ultimately leading to circadian clock entrainment (indicated by green arrow). In HeLa cells (left panel), all three MAP kinases are activated with a predominantly delayed response (6–7 hours) that does not influence D-box driven transcription. Indeed, in mammalian cells D-box regulated expression constitutes a clock output pathway (indicated by white arrow). In EPA cells (right panel), all three MAP kinases are activated rapidly and transiently (with p38 also exhibiting the second, delayed peak of activation). However, as for the HeLa cells, this signalling does not affect the D-box enhancer or entrain the circadian clock. Indeed, it has been previously shown that cavefish cells possess a blind circadian clock (indicated by a red cross)

Candidate Homo sapiens genes, from OCR of the figure and alias matching: MAPK1, MAPK3, MAPK10, MAPK14, MAPK13, MAPK8, MAPK9, MAPK11, MAPK12
